Relations of Homo sapiens FCHO2 in Comparative Toxicogenomics Database, through Pathway Commons
Gene-to-gene relations here were derived automatically, often by joining two papers through a shared chemical. They need not mean that one gene acts on the other.

FCHO2 has its expression controlled by INS [PMID 28628672].
FCHO2 has its state changed by AQP7 [PMID 11972053, 32406909]; AQP9 [PMID 11972053, 19341753, 32406909]; AS3MT [PMID 28537708, 32406909]; CTSL [PMID 23968587, 32406909]; GSTO1 [PMID 16930657, 32406909]; PNP [PMID 12928150, 19248796, 32406909]; SLCO1B1 [PMID 16479312, 32406909].
FCHO2 is affected by (-)-epigallocatechin 3-gallate [PMID 22079256]; 3-isobutyl-1-methyl-7H-xanthine [PMID 28628672]; Arsenic [PMID 25304211]; FR900359 [PMID 37730182]; Lactic Acid [PMID 30851411]; aristolochic acid A [PMID 33212167]; arsenite(3-) [PMID 32406909]; benzo[a]pyrene [PMID 20064835]; benzo[a]pyrene diol epoxide I [PMID 19150397]; bisphenol F [PMID 28628672]; caffeine [PMID 35688186]; cisplatin [PMID 27392435]; coumarin [PMID 35688186]; dexamethasone [PMID 28628672]; doxorubicin [PMID 29803840]; indometacin [PMID 28628672]; paracetamol [PMID 21420995, 33387578]; perfluorooctane-1-sulfonic acid [PMID 27153767]; polychlorobiphenyl [PMID 21334430]; potassium chromate [PMID 22079256]; sodium arsenite [PMID 30528433]; urethane [PMID 28818685]; valproic acid [PMID 23179753, 29154799].
FCHO2 is in a complex with G3BP1.